CO₂ fixation into oxaloacetate (anaplerotic)

Organisms with evidence: Populus trichocarpa, Zea mays, Chlamydomonas reinhardtii, Arabidopsis thaliana
Source: PlantCyc 17.0

Reactions in order:
1. CO2 + H2O <=> hydrogen carbonate + H+ (EC 4.2.1.1; RXN0-5224)
   enzyme: carbonic anhydrase [Chlamydomonas reinhardtii], encoded by Cre12.g485050; evidence: PMID 17557885. Note: carbonic anhydrase 6, beta type, choroplast stroma localization: chloroplast stroma MapMan: 8.3 TCA / org. transformation.carbonic anhydrases  CATALYTIC ACTIVITY: H(2)CO(3) = CO(2) + H(2)O. SIMILARITY: Belongs to the beta-class carbonic anhydrase family.
   enzyme: carbonate dehydratase [Zea mays], encoded by Zm00001d044096, cah1 (Zm00001d044099)
2. phosphoenolpyruvate + hydrogen carbonate => phosphate + oxaloacetate (EC 4.1.1.31; PEPCARBOX-RXN)
   enzyme: phosphoenolpyruvate carboxylase [Amaranthus hypochondriacus], gene not recorded; activated by phosphate
   enzyme: phosphoenolpyruvate carboxylase [Megathyrsus maximus], gene not recorded; evidence: PMID 17337522. Note: In Panicum maximum, two critical enzymes of the C4 pathway phosphoenolpyruvate carboxylase (PEPC) and phosphoenolpyruvate carboxykinase (PEPCK) were found to be coordinately regulated by light and CO2. Under high light intensity and high CO2 concentrations, PEPC was maximally phosphorylated which led to its maximum activation. Under the same conditions, PEPCK was dephosphorylated which however led to its activation. The two enzymes showed very similar but inverse pattern of phosphorylation in response to light and CO2. In addition, the PEPC activity from Panicum maximum was found to be cold-sensitive. Assay of an unpurified protein extracts indicated a loss of 40-60% activity after a cold treatment (45 min or 60 min incubation at 0 degree, Celsius).
   enzyme: phosphoenolpyruvate carboxylase [Panicum miliaceum], gene not recorded
   enzyme: phosphoenolpyruvate carboxylase, gene not recorded; activated by phosphoenolpyruvate, glycine (allosteric), β-D-glucose 6-phosphate (allosteric); inhibited by L-aspartate (allosteric), (S)-malate (allosteric); evidence: PMID 10652147, 10531501, 3355158. Note: There are at least three isozymes of phosphoenolpyruvate carboxylase (PEPC) in maize, the C3 form (involved in C3 photosynthesis, Calvin cycle), the C4 form (involved in C4 photosynthesis, described here), and the root form. The C4 PEPC is located in the cytosol of mesophyll cells of leaves and is encoded by the maize pep1 gene. The C4 PEPC is reversibly regulated by phosphorylation. It is phosphorylated at a conserved N-terminal serine during the day time to become a more active form and dephosphorylated during the night to a less active form.
   enzyme: phosphoenolpyruvate carboxylase [Arabidopsis thaliana], encoded by PPC3 (AT3G14940); evidence: PMID 17894783, 20202167. Note: Phosphoenolpyruvate carboxylase (PEPC) is an enzyme often associated with photosynthesis in C4 plants such as Zea mays (see ZmPEPC). However, in C3 plants, such as Arabidopsis thaliana col, this enzyme may also play a role in several processes such as replenishing depleted TCA cycle compounds that have been used for nitrogen assimilation or providing carbon skeletons for nitrogen remobilization during senescence [PMID 17894783, 20202167]. There are two types of PEPCs found in plants. This PPC3 enzyme is one of three "plant-type PEPCs" found in Arabidopsis thaliana col. Overexpression of this enzyme in E.coli increased the PEP carboxylase activity of the extract indicating that this protein does have catalytic activty. Interestingly, PPC3 and the other plant-type PEPCs may interact with with bacterial-type PEPCs to form complexes that allow PEPC activity to persist under conditions that would normally inhibit plant-type PEPC activity. Arabidopsis has one bacterial-type PEPC, PPC4. When expressed alone in E.coli this protein had no PEPC activity. However, when the RcPPC4 ortholog from Ricinus communis (castor bean) was incubated with PPC3 from Arabidopsis, an active heterooligomeric complex with novel PEPC enzymatic properties was generated. This supports the previous finding of this type of heterooligomeric complex in vivo in castor bean. Further work will be required to determine if a similar complex is formed in Arabidopsis, and, if so, what its enzymatic properties and biological significance are.

Genes (4): Cre12.g485050, Zm00001d044096, cah1, PPC3

Identifier: PWYQT-4429
Pathway class: CO2 Fixation
References: PMID 9787461, 2297221, 10531501, 17407543, 16283377

Summary:
This anapleurotic pathway replenishes the intermediates of the TCA cycle II (plants and fungi). Whereas in the leaves of C4 and CAM plants, the phosphoenolpyruvate carboxylase catalyzes the primary fixation of atmospheric CO2, in most non-photosynthetic tissues and in the leaves of C3 plants, it is the major anapleurotic enzyme for the replenishement of intermediates of the TCA cycle via oxaloacetate. A number of genes have been identified in Arabidopsis thaliana that are predicted to encore phosphoenolpyruvate carboxylases [PMID 16283377]. However, to date, none of their gene products have been confirmed to catalyze the predicted activity.
